# HrcA regulon

Organism: Ralstonia solanacearum GMI1000
Source: RegPrecise 3
Regulator type: Transcription factor
Regulation mode: repressor
Size: 3 genes in 2 operons
Method: comparative genomics reconstruction; positions are relative to the first gene's start codon

Regulated operons:
Operon groS-groL
  Site: TTGGCACTCGCCTGGAGGGAGTGCTAA at -117 (score 7.2)
  groS (RSc0641): Heat shock protein 60 family co-chaperone GroES
  groL (RSc0642): Heat shock protein 60 family chaperone GroEL
Operon rpoH
  Site: TTAGCACTCATCCAGCCGGAGTGCTAA at -70 (score 7.4)
  rpoH (RSc0374): Heat shock response RNA polymerase sigma factor RpoH (Sigma 32)

Biological process: Heat shock response
Effector: Heat shock
Regulator family: HrcA
Regulator locus tag: RSc2649
Regulog: HrcA - Ralstonia
